Reaction: 3 Hydroxy 5 phenylpentanoic acic [side 1] = 3 Hydroxy 5 phenylpentanoic acic [side 2]
Mass and charge balanced. Transport between compartments.
Compounds:
- 3 Hydroxy 5 phenylpentanoic acic (MNXM1092463; biggM:R_3hppta)

The same reaction in each source database:
- BiGG: 3 Hydroxy 5 phenylpentanoic acic [model boundary] = 3 Hydroxy 5 phenylpentanoic acic [extracellular]
- BiGG: 3 Hydroxy 5 phenylpentanoic acic [extracellular] = 3 Hydroxy 5 phenylpentanoic acic [periplasm]
- BiGG: 3 Hydroxy 5 phenylpentanoic acic [cytosol] = 3 Hydroxy 5 phenylpentanoic acic [periplasm]

Names: R 3 Hydroxy 5 phenylpentanoic acic exchange; R 3 Hydroxyphenyl acid transport diffusion C50 extracellularperiplasm; R 3 Hydroxyphenyl acid transport diffusion C50 periplasm

Source identifiers: BiGG EX_R_3hppta_e, BiGG RHAP50tex, BiGG RHAP50tpp
MetaNetX MNXR156657
